CTPS2: innate immunity interactions
Curated in InnateDB. Organism: Homo sapiens.

- RNF2 (RING1B) physically associates with CTPS2 (physical association). anti bait coimmunoprecipitation, epithelial cell, prostate gland, PMID 24457600